EC 1.1.1.324: 8-hydroxygeraniol dehydrogenase

Other names: 8-hydroxygeraniol oxidoreductase; CYP76B10
Class: Oxidoreductases (EC 1.-.-.-) > Acting on the CH-OH group of donors (EC 1.1.-.-) > With NAD(+) or NADP(+) as acceptor (EC 1.1.1.-)
Reaction catalysed:
- (6E)-8-hydroxygeraniol + 2 NADP(+) = (6E)-8-oxogeranial + 2 NADPH + 2 H(+)
Rhea reactions: (6E)-8-hydroxygeraniol + 2 NADP(+) = (6E)-8-oxogeranial + 2 NADPH + 2 H(+) (RHEA:32659)
Comments:
- The enzyme catalyzes the oxidation of (6E)-8-hydroxygeraniol to (6E)-8-oxogeranial via either (6E)-8-hydroxygeranial or (6E)-8-oxogeraniol.
- Also acts on geraniol, nerol and citronellol.
- May be identical to EC 1.1.1.183.
- The recommended numbering of geraniol gives 8-hydroxygeraniol as the substrate rather than 10-hydroxygeraniol.
Cofactors recorded on its proteins: Zn(2+) (1)

Swiss-Prot proteins (1 in 1 organisms):
- Catharanthus roseus (Madagascar periwinkle) (Vinca rosea): 10HGO (Q6V4H0)
